A KEGG ortholog group

Reactions catalysed:
- Dolichyl D-glucosyl phosphate + G10598 <=> Dolichyl phosphate + G10599 (R06263)

Pathways:
- N-Glycan biosynthesis (map00510)
- Metabolic pathways (map01100)

Modules:
- N-glycan precursor biosynthesis (M00055)

Diseases:
- Congenital disorders of glycosylation type I (H00118)
- Polycystic liver disease (H00545)

Functional classification:
- KEGG Orthology (KO) > Brite Hierarchies > Protein families: metabolism > Glycosyltransferases
- Enzymes > 2. Transferases > 2.4  Glycosyltransferases > 2.4.1  Hexosyltransferases > 2.4.1.265  dolichyl-P-Glc:Glc1Man9GlcNAc2-PP-dolichol alpha-1,3-glucosyltransferase
- Glycosyltransferases > N-Glycan biosynthesis > Dol-linked oligosaccharide

Name of this ortholog: alpha-1,3-glucosyltransferase
KEGG ortholog K03849
Symbol: ALG8
EC: 2.4.1.265

Genes in model organisms:
- Homo sapiens (human): ALG8
- Mus musculus (house mouse): Alg8
- Drosophila melanogaster (fruit fly): xit
- Caenorhabditis elegans (nematode): algn-8
- Saccharomyces cerevisiae (budding yeast): ALG8
- Arabidopsis thaliana (thale cress): AT2G44660
- Rattus norvegicus (rat): Alg8
- Danio rerio (zebrafish): alg8
- Schizosaccharomyces pombe (fission yeast): alg8
- Oryza sativa japonica (Japanese rice): 4330363

Cross-references:
- CAZy: GT57

References:
- Stagljar I et al. New phenotype of mutations deficient in glucosylation of the lipid-linked oligosaccharide: cloning of the ALG8 locus. Proc Natl Acad Sci U S A 91:5977-81 (1994) PMID:8016100
- Oriol R et al. Common origin and evolution of glycosyltransferases using Dol-P-monosaccharides as donor substrate. Mol Biol Evol 19:1451-63 (2002) doi:10.1093/oxfordjournals.molbev.a004208
